COL9A2 (collagen, type IX, alpha 2)
Signalling relations curated in SPIKE. Organism: Homo sapiens.

Upstream: MYC inhibits (-) COL9A2 by transcription regulation. MYC putative target genes [Zeller 2006, PMID 17093053]
Interacts with: FEZ1 (IP) [PMID 16169070]; HAP1 (IP) [PMID 16713569]; NOA1 (Y2H) [PMID 17145710]